Automatic matches of the figure's words to Homo sapiens gene names (unchecked): NLRC5, ATF1, LTA, TRAF6, TRAF3, CYLD, TRIM25
Automatic matches of the figure's words to Mus musculus gene names (unchecked): Nlrc5, Atf1, Lta, Traf6, Traf3, Cyld, Trim25

Caption: Schematic representation of regulation of the NF-κB and IFN-I pathways and MHC I gene expression by NLRC5 (1) NLRC5 inhibits the NF-κB pathway by binding to IKKα/IKKβ subunits and blocking their phosphorylation. The expression of NLRC5 itself is regulated by NF-κB activation to form a negative regulatory feedback loop. (2) NLRC5 can also suppress RIG-like receptor-mediated IFN-I responses by interacting with RIG-I/MDA5. (3) Stimuli such as IFN-γ, viral infection, and bacterial infection induce NLRC5 to bind directly to the GAS site in the NLRC5 promoter by activating the STAT1 homologous dimer. Subsequently, NLRC5 shuttles from the cytoplasm to the nucleus and combines with the S-X-Y motif to form a potent enhanceosome and to induce MHC I transcription.
Paper: NLRC5: A Potential Target for Central Nervous System Disorders. Lu Zhang, et al. Front Immunol. 2021;12:704989. PMC8250149, F2
Pathway figure: NLRC5: A Potential Target for Central Nervous System Disorders
